Kif26b: innate immunity interactions
Curated in InnateDB. Organism: Mus musculus.

- Zfp322a interacts with Kif26b (physical association; Kif26b dna). chromatin immunoprecipitation array, embryonic stem cell line, PMID 24550733